MNXR152987: anthranilate synthase component I

Reaction: anthranilate + pyruvate = chorismate + NH4(+)
Not balanced or not checked.
Compounds:
- anthranilate (MNXM188; chebi:16567), C7H6NO2, charge -1, SMILES NC1=C(C(=O)[O-])C=CC=C1
- pyruvate (MNXM23; chebi:15361), C3H3O3, charge -1, SMILES CC(=O)C(=O)[O-]
- chorismate (MNXM337; chebi:29748), C10H8O6, charge -2, SMILES C=C(O[C@@H]1C=C(C(=O)[O-])C=C[C@H]1O)C(=O)[O-]
- NH4(+) (MNXM729302; chebi:28938), H4N, charge 1, SMILES [H][N+]([H])([H])[H]

The same reaction in each source database:
- ModelSEED rxn11283 (anthranilate synthase component I; rll_430): NH3 + Chorismate = Pyruvate + Anthranilate
